Reaction: PMF [side 1] + lambda-carratetraose [side 1] = PMF [side 2] + lambda-carratetraose [side 2]
Mass and charge balanced. Transport between compartments.
Compounds:
- PMF (MNXM01; mnx:PMF), H, charge 1, SMILES [H+]
- lambda-carratetraose (MNXM1106860; metacycM:CPD-9439), C24H36O39S6, charge -6, SMILES O=S(=O)([O-])OC[C@H]1O[C@H](O[C@H]2[C@@H](O)[C@@H](CO)O[C@@H](O[C@@H]3[C@H](O)[C@@H](OS(=O)(=O)[O-])C(O)O[C@@H]3COS(=O)(=O)[O-])[C@@H]2OS(=O)(=O)[O-])[C@H](OS(=O)(=O)[O-])[C@@H](O)[C@H]1O[C@@H]1O[C@H](CO)[C@H](O)[C@H](O)[C@H]1OS(=O)(=O)[O-]

The same reaction in each source database:
- ModelSEED: H+ [outside] + alpha-D-Galp2,6S2-(1->3)-beta-D-Galp2S-(1->4)-alpha-D-Galp2,6S2-(1->3)-D-Galp2S [outside] = H+ [inside] + alpha-D-Galp2,6S2-(1->3)-beta-D-Galp2S-(1->4)-alpha-D-Galp2,6S2-(1->3)-D-Galp2S [inside]

Names: TRANS-RXNAVI-26524.ce.brachyexp.CPD-9439_CPD-9439

Source identifiers: ModelSEED rxn29614
MetaNetX MNXR178900
